MNXR154530: L-alanine dehydrogenase

Reaction: NADH (MNXM10) + H(+) (MNXM1) + pyruvate (MNXM23) + NH4(+) (MNXM729302) = L-alanine (MNXM1105732) + NAD(+) (MNXM8) + H2O (WATER)
Mass and charge balanced.
Compounds:
- NADH (MNXM10; chebi:57945), C21H27N7O14P2, charge -2, SMILES NC(=O)C1=CN([C@@H]2O[C@H](COP(=O)([O-])OP(=O)([O-])OC[C@H]3O[C@@H](N4C=NC5=C4N=CN=C5N)[C@H](O)[C@@H]3O)[C@@H](O)[C@H]2O)C=CC1
- H(+) (MNXM1; mnx:PROTON), H, charge 1, SMILES [H+]
- pyruvate (MNXM23; chebi:15361), C3H3O3, charge -1, SMILES CC(=O)C(=O)[O-]
- NH4(+) (MNXM729302; chebi:28938), H4N, charge 1, SMILES [H][N+]([H])([H])[H]
- L-alanine (MNXM1105732; chebi:57972), C3H7NO2, charge 0, SMILES C[C@H]([NH3+])C(=O)[O-]
- NAD(+) (MNXM8; chebi:57540), C21H26N7O14P2, charge -1, SMILES NC(=O)C1=CC=C[N+]([C@@H]2O[C@H](COP(=O)([O-])OP(=O)([O-])OC[C@H]3O[C@@H](N4C=NC5=C4N=CN=C5N)[C@H](O)[C@@H]3O)[C@@H](O)[C@H]2O)=C1
- H2O (WATER; mnx:WATER), H2O, charge 0, SMILES [H]O[H]
EC numbers: 1.4.1.1 (alanine dehydrogenase); 1.4.1.8 (valine dehydrogenase (NADP(+)))

The same reaction in each source database:
- BiGG ALAD_L (L-alanine dehydrogenase): H+ + Nicotinamide adenine dinucleotide - reduced + Ammonium + Pyruvate = L-Alanine + H2O H2O + Nicotinamide adenine dinucleotide
- BiGG ALAD_L2 (L-alanine dehydrogenase): L-Alanine + H2O H2O + Nicotinamide adenine dinucleotide = 2 H+ + Nicotinamide adenine dinucleotide - reduced + Pyruvate + Ammonia
- KEGG R00396 (L-alanine:NAD+ oxidoreductase (deaminating)): L-Alanine + NAD+ + H2O <=> Pyruvate + Ammonia + NADH + H+
- MetaCyc ALANINE-DEHYDROGENASE-RXN: L-alanine + H2O + NAD+ <=> pyruvate + ammonium + NADH + H+
- Rhea 18405: L-alanine + NAD(+) + H2O = pyruvate + NH4(+) + NADH + H(+)
- SABIO-RK 857: NAD+ + H2O + L-Alanine = Pyruvate + NADH + H+ + NH3
- ModelSEED rxn00278 (L-Alanine:NAD+ oxidoreductase (deaminating); AlaDH; L-alanine dehydrogenase; L-alanine:NAD+ oxidoreductase (deaminating); L-alaninedehydrogenase; NAD-dependent alanine dehydrogenase; NAD-linked alanine dehydrogenase; NADH-dependent alanine dehydrogenase; R00396; alanine dehydrogenase; alanine oxidoreductase; alpha-alanine dehydrogenase): H2O + NAD + L-Alanine = NADH + NH3 + Pyruvate + H+
- ModelSEED rxn30302 (L-Alanine:NAD+ oxidoreductase (deaminating); ALAD_L; AlaDH; L-alanine dehydrogenase; L-alanine:NAD+ oxidoreductase (deaminating); L-alaninedehydrogenase; NAD-dependent alanine dehydrogenase; NAD-linked alanine dehydrogenase; NADH-dependent alanine dehydrogenase; alanine dehydrogenase; alanine oxidoreductase; alpha-alanine dehydrogenase): H2O + NAD + L-Alanine = NADH + NH3 + Pyruvate + H+
- VMH ALAD_L: Water + Nicotinamide adenine dinucleotide + L-alanine => h + Nicotinamide adenine dinucleotide - reduced + Ammonium + Pyruvate
- VMH ALAD_R: Water + Nicotinamide adenine dinucleotide + L-alanine => h + Nicotinamide adenine dinucleotide - reduced + Ammonium + Pyruvate
